Reactions and enzymes of one metabolic pathway
- cholesterol oxidase (EC 1.1.3.6): cholesterol + O2 = cholest-5-en-3-one + H2O2
   note: natural substrates
   ids: MetaCyc RXN-12778; BRENDA BR29364
- 3-oxocholest-4-en-26-oate-CoA ligase (EC 6.2.1.42): ATP + (25S)-3-oxocholest-4-en-26-oate + CoA = AMP + diphosphate + (25S)-3-oxocholest-4-en-26-oyl-CoA
   note: natural substrates
   ids: MetaCyc RXN-12702; BRENDA BR51068
- cholest-4-en-3-one 26-monooxygenase [(25S)-3-oxocholest-4-en-26-oate forming] (EC 1.14.15.29); no enzyme assigned: cholest-4-en-3-one + 2 reduced ferredoxin [iron-sulfur] cluster + 2 H+ + O2 = (25S)-26-hydroxycholest-4-en-3-one + 2 oxidized ferredoxin [iron-sulfur] cluster + H2O
   note: natural substrates, generic, protein
   ids: MetaCyc RXN-12848; BRENDA BR51664
- no enzyme assigned; cholest-4-en-3-one 26-monooxygenase [(25S)-3-oxocholest-4-en-26-oate forming] (EC 1.14.15.29): (25S)-26-hydroxycholest-4-en-3-one + 2 reduced ferredoxin [iron-sulfur] cluster + 2 H+ + O2 = (25S)-26-oxocholest-4-en-3-one + 2 oxidized ferredoxin [iron-sulfur] cluster + 2 H2O
   note: natural substrates, generic, protein
   ids: MetaCyc RXN-12850; BRENDA BR51665
- steroid DELTA-isomerase (EC 5.3.3.1) [Homo sapiens HSD3B1, HSD3B2; Mus musculus Hsd3b1, Hsd3b2, Hsd3b3, Hsd3b6]: 5-Cholesten-3-one = 4-Cholesten-3-one
   note: natural substrates
   ids: MetaCyc RXN-12694; BRENDA BS1075
- no enzyme assigned; cholest-4-en-3-one 26-monooxygenase [(25S)-3-oxocholest-4-en-26-oate forming] (EC 1.14.15.29): (25S)-26-Oxocholest-4-en-3-one + 2 Reduced ferredoxin + 2 H+ + Oxygen <=> Delta4-Dafachronic acid + 2 Oxidized ferredoxin + H2O
   note: natural substrates, generic, protein
   ids: MetaCyc RXN-12849
-  (EC 1.3.99): (25S)-3-oxocholest-4-en-26-oyl-CoA + oxidized electron carrier = 3-oxocholest-4,24-dien-26-oyl-CoA + reduced two electron carrier
   note: natural substrates, generic
   ids: MetaCyc RXN-12703
-  (EC 1.3.99): 3-oxochol-4-en-24-oyl-CoA + oxidized electron carrier = 3-oxochol-4,22-dien-24-oyl-CoA + reduced two electron carrier
   note: natural substrates, generic
   ids: MetaCyc RXN-12707
-  (EC 1.3.99): 3-oxo-23,24-bisnorchol-4-en-22-oyl-CoA + oxidized electron carrier = 3-oxo-23,24-bisnorchol-4,17(20)-dien-22-oyl-CoA + reduced two electron carrier
   note: natural substrates, generic
   ids: MetaCyc RXN-12743
-  (EC 4.2.1): 24-hydroxy-3-oxocholest-4-en-26-oyl-CoA = 3-oxocholest-4,24-dien-26-oyl-CoA + H2O
   note: natural substrates
   ids: MetaCyc RXN-12704
- 3-hydroxyacyl-CoA dehydrogenase (EC 1.1.1.35) [Homo sapiens EHHADH, HSD17B10, HADH; Mus musculus Ehhadh, Hsd17b10, Hadh; Escherichia coli K-12 fadB, fadJ; Arabidopsis thaliana AIM1, MFP2; Bacillus subtilis subsp. subtilis str. 168 fadN]: 24-hydroxy-3-oxocholest-4-en-26-oyl-CoA + NAD+ = 3,24-dioxocholest-4-en-26-oyl-CoA + NADH + H+
   note: natural substrates
   ids: MetaCyc RXN-12705
- propanoyl-CoA C-acyltransferase (EC 2.3.1.176) [Homo sapiens SCP2; Mus musculus Scp2]: 3-oxochol-4-en-24-oyl-CoA + propanoyl-CoA = 3,24-dioxocholest-4-en-26-oyl-CoA + coenzyme A
   note: natural substrates
   ids: MetaCyc RXN-12706
-  (EC 4.2.1): 22-hydroxy-3-oxochol-4-en-24-oyl-CoA = 3-oxochol-4,22-dien-24-oyl-CoA + H2O
   note: natural substrates
   ids: MetaCyc RXN-12708
-  (EC 1.1.1): 22-hydroxy-3-oxochol-4-en-24-oyl-CoA + NAD+ = 3,22-dioxochol-4-en-24-oyl-CoA + NADH + H+
   note: natural substrates
   ids: MetaCyc RXN-12709
- acetyl-CoA C-acyltransferase (EC 2.3.1.16) [Homo sapiens HADHB, SCP2, ACAA1, ACAA2; Mus musculus Hadhb, Scp2, Acaa1a, Acaa1b, Acaa2; Saccharomyces cerevisiae S288C POT1; Escherichia coli K-12 fadA, fadI; Arabidopsis thaliana KAT1, PED1, KAT5; Bacillus subtilis subsp. subtilis str. 168 fadA]: 3-oxo-23,24-bisnorchol-4-en-22-oyl-CoA + acetyl-CoA = 3,22-dioxochol-4-en-24-oyl-CoA + coenzyme A
   note: natural substrates
   ids: MetaCyc RXN-12710
-  (EC 4.2.1): 17-hydroxy-3-oxo-4-pregnane-20-carboxyl-CoA = 3-oxo-23,24-bisnorchol-4,17(20)-dien-22-oyl-CoA + H2O
   note: natural substrates
   ids: MetaCyc RXN-12744
-  (EC 2.3.1): 17-hydroxy-3-oxo-4-pregnane-20-carboxyl-CoA = androstenedione + propanoyl-CoA
   note: natural substrates
   ids: MetaCyc RXN-12745
Gene names in square brackets are Swiss-Prot proteins with that EC number.

Pathway: cholesterol degradation to androstenedione I (cholesterol oxidase) (MetaCyc pathway; reactions matched in BKMS-react)